dephospho-CoA kinase
KEGG ortholog K00859
Symbol: coaE
EC: 2.7.1.24

## Reactions catalysed
* ATP + Dephospho-CoA <=> ADP + CoA (R00130)

## Pathways
* Pantothenate and CoA biosynthesis (map00770)
* Metabolic pathways (map01100)
* Biosynthesis of cofactors (map01240)

## Modules
* Coenzyme A biosynthesis, pantothenate => CoA (M00120)

## Functional classification
* Enzymes > 2. Transferases > 2.7  Transferring phosphorus-containing groups > 2.7.1  Phosphotransferases with an alcohol group as acceptor > 2.7.1.24  dephospho-CoA kinase

## Genes in model organisms
* Caenorhabditis elegans (nematode): T05G5.5
* Saccharomyces cerevisiae (budding yeast): CAB5
* Arabidopsis thaliana (thale cress): ATCOAE
* Escherichia coli K-12 MG1655: coaE
* Bacillus subtilis subsp. subtilis 168: coaE
* Danio rerio (zebrafish): dcakd
* Schizosaccharomyces pombe (fission yeast): cab5
* Oryza sativa japonica (Japanese rice): 4326028
* Mycobacterium tuberculosis H37Rv: coaE
* Pseudomonas aeruginosa PAO1: coaE
* Synechocystis sp. PCC 6803: slr0553

## Cross-references
* COG: COG0237
* GO: 0004140

## References
* Mishra P et al. Identification of yacE (coaE) as the structural gene for dephosphocoenzyme A kinase in Escherichia coli K-12. J Bacteriol 183:2774-8 (2001) PMID:11292795 [E.coli]
